# Bradykinin receptor B2 (gene BDKRB2, UniProt Q9N1D0, BMDBP02686)

Organism: Bos taurus
Type: enzyme
General function: Involved in bradykinin receptor activity

## Associated metabolites
Bradykinin